Glycine biosynthesis in Clavibacter sepedonicus (Clavibacter michiganensis subsp. sepedonicus)

Class: Amino-acid biosynthesis

Sub-pathway: glycine from L-serine
Step 1 of 1: Serine hydroxymethyltransferase, gene glyA (CMS0586), UniProt B0RDR3, EC 2.1.2.1
  (6R)-5,10-methylene-5,6,7,8-tetrahydrofolate + glycine + H2O = (6S)-5,6,7,8-tetrahydrofolate + L-serine [RHEA:15481]
  Cofactors: pyridoxal 5'-phosphate
  Location: Cytoplasm
  Evidence for the pathway: by sequence model
